Organism: Corynebacterium jeikeium (strain K411)

Sub-pathway: D-glyceraldehyde 3-phosphate and glycerone phosphate from D-glucose
Step 2 of 4: Glucose-6-phosphate isomerase, gene pgi (jk0449), UniProt Q4JX51, EC 5.3.1.9
  alpha-D-glucose 6-phosphate = beta-D-fructose 6-phosphate [RHEA:11816]
  Location: Cytoplasm
  Function: Catalyzes the reversible isomerization of glucose-6-phosphate to fructose-6-phosphate.
  Evidence for the pathway: by sequence model

Sub-pathway: pyruvate from D-glyceraldehyde 3-phosphate
Step 2 of 5: Phosphoglycerate kinase, gene pgk (jk1000), UniProt Q4JVJ3, EC 2.7.2.3
  (2R)-3-phosphoglycerate + ATP = (2R)-3-phospho-glyceroyl phosphate + ADP [RHEA:14801]
  Location: Cytoplasm
  Evidence for the pathway: by sequence model
Step 3 of 5: 2,3-bisphosphoglycerate-dependent phosphoglycerate mutase, gene gpmA (jk1912), UniProt Q4JSW4, EC 5.4.2.11
  (2R)-2-phosphoglycerate = (2R)-3-phosphoglycerate [RHEA:15901]
  Evidence for the pathway: by sequence model
Step 4 of 5: Enolase, gene eno (jk1483), UniProt Q4JU51, EC 4.2.1.11
  (2R)-2-phosphoglycerate = phosphoenolpyruvate + H2O [RHEA:10164]
  Cofactors: Mg(2+)
  Location: Cytoplasm. Secreted. Cell surface
  Evidence for the pathway: by sequence model

Pathway: glycolysis (carbohydrate degradation) in Corynebacterium jeikeium (strain K411).
